MCM4: pathway-derived functional interactions
Reactome functional interaction network. Organism: Homo sapiens.

MCM4 acts on [activation] POLA1, POLA2, POLE, POLE2, POLE3, POLE4, PRIM1, PRIM2.
MCM4 is acted on by [catalysis, same complex, shared input] CDC7, CDK2, DBF4.
MCM4 is acted on by [catalysis] ATR, ATRIP.
MCM4 is acted on by [expression control] E2F1, E2F4.
MCM4 is functionally linked, without direction, to [same complex, shared input] CDC45, CDC6, CDT1, CLSPN, GINS1, GINS2, GINS3, GINS4, MCM10, MCM2, MCM3, MCM5, MCM6, MCM7, ORC1, ORC2, ORC3, ORC4, ORC5, ORC6, RPA1, RPA2, RPA3, RPA4.
MCM4 is functionally linked, without direction, to [same complex] MCM8.